beta-D-Gal-(1<->1')-Cer (cpd38439) in ModelSEED biochemistry

formula C10H17NO8R2, charge 0; SMILES *C(=O)N[C@@H](CO[C@@H]1O[C@H](CO)[C@H](O)[C@H](O)[C@H]1O)[C@@H](*)O

Synonyms: beta-D-GalCer; beta-D-galactosyl-N-acyl sphingoid base; beta-galactocerebroside

ChEBI 143593

Consumed in:
- CMP-N-acetylneuraminate + beta-D-Gal-(1<->1')-Cer <=> CMP + H+ + N-acetyl-alpha-neuraminosyl-(2->3)-beta-D-galactosyl-(1<->1')-ceramide (rxn51440)
- 3-phosphoadenylylsulfate + beta-D-Gal-(1<->1')-Cer <=> Adenosine 3-5-bisphosphate + H+ + 1-(3-O-sulfo-beta-D-galactosyl)-ceramide (rxn51701)
- UDP-D-galactopyranose + beta-D-Gal-(1<->1')-Cer <=> UDP + H+ + alpha-D-Gal-(1->4)-beta-D-Gal-(1<->1')-Cer (rxn54785)